SEED subsystem: Lactate utilization

A scenario is the conversion of a defined substrate into a defined product. Each reaction list is pooled over the scenarios named above it and their alternative paths, so a single conversion may use only some of its reactions.

Scenario: Lactate to Pyruvate (2 paths)
  2 Cytochrome c3+ + L-Lactate <=> Pyruvate + 2 Cytochrome c2+ (EC 1.1.2.3)
  D-Lactate + 2 Ferricytochrome c-553 <=> Pyruvate + 2 Ferrocytochrome c-553 (EC 1.1.2.5)